A glycan

[Properties]
Mass: 1721.5
Composition: (Galf)1 (GlcNAc)2 (Man)7

The glycan described above: (Galf)1 (GlcNAc)2 (Man)7
KEGG glycan G10020

[Cross-references]
CCSD
GlyTouCan: G41263IO
JCGGDB: JCGG-STR015108
